N1x-N2y:*-C2b:C1x+C8y-C1x+C8y
KEGG reaction class RC02356 (atom-type changes at the reaction centre, the different atoms and the matched atoms)

[Substrate-product pairs]
* 2-Descarboxy-cyclo-dopa / 2-Descarboxy-betanidin

[Reactions]
* 2-Descarboxy-cyclo-dopa + Betalamic acid <=> 2-Descarboxy-betanidin + H2O (R08834)

[Pathways]
* Betalain biosynthesis (rn00965)
